Chromium
Anguilla anguilla, Comparative Toxicogenomics Database, MeSH D002857

Interactions in context:
- Chromium inhibits the reaction [beta-Naphthoflavone results in increased activity of CAT protein] (PMID 16784884)
